MNXR119494: sulfite reductase (coenzyme F420)

Reaction: hydrogen sulfide (MNXM1366460) + 3 an oxidized factor 420 (MNXM737667) + 3 H2O (WATER) = 3 a reduced factor 420 (MNXM5291) + sulfite (MNXM726339)
Not balanced or not checked.
Compounds:
- hydrogen sulfide (MNXM1366460; chebi:29919), HS, charge -1, SMILES [H][S-]
- an oxidized factor 420 (MNXM737667; metacycM:Oxidized-Factor-F420), C19H20N3O11P*, charge -1, SMILES [*]C(=O)[C@H](C)OP(=O)([O-])OC[C@@H](O)[C@@H](O)[C@@H](O)CN1C2=CC(O)=CC=C2C=C2C(=O)NC(=O)N=C21
- H2O (WATER; mnx:WATER), H2O, charge 0, SMILES [H]O[H]
- a reduced factor 420 (MNXM5291; metacycM:Reduced-Factor-F420), C19H22N3O11P*, charge -1, SMILES [*]C(=O)[C@H](C)OP(=O)([O-])OC[C@@H](O)[C@@H](O)[C@@H](O)CN1C2=CC(O)=CC=C2CC2=C1NC(=O)NC2=O
- sulfite (MNXM726339; chebi:17359), O3S, charge -2, SMILES O=S([O-])[O-]
EC numbers: 1.8.98.3 (sulfite reductase (coenzyme F420))

The same reaction in each source database:
- MetaCyc RXN-15618: hydrogen sulfide + 3 an oxidized factor 420 + 3 H2O <= sulfite + 3 a reduced factor 420 + 2 H+
- ModelSEED rxn42669: 3 H2O + 3 H+ + H2S + 3 Oxidized-Factor-F420 = Sulfite + 3 Reduced-Factor-F420
